NCAPD3 (Homo sapiens): relations recorded in PhosphoSitePlus

NCAPD3 has its phosphorylation controlled by CDK1 [PMID 20860994, 21498573, 23312004, 25159151, 30626720]; PLK1 [PMID 21498573].
NCAPD3 has its state changed by PLK1 [PMID 21498573].